beta-apo-8'-carotenal
Mus musculus, Comparative Toxicogenomics Database, MeSH C110652

Beta-apo-8'-carotenal results in increased expression of mRNA:
- Cyp1a2 (PMID 9271336)
